Data on one enzyme class from the literature (BRENDA) (part 6 of 17)
Reaction: hydrolysis of terminal non-reducing alpha-L-arabinofuranoside residues in alpha-L-arabinosides
Substrates and products in Trichoderma koningii: 2,5-dinitrophenyl-alpha-L-arabinofuranoside + H2O -> 2,5-dinitrophenol + L-arabinofuranose [Wan 2007]; 4-chloro-2-nitrophenyl-alpha-L-arabinofuranoside + H2O -> 4-chloro-2-nitrophenol + L-arabinofuranose [Wan 2007]; m-nitrophenyl-alpha-L-arabinofuranoside + H2O -> m-nitrophenol + L-arabinofuranose [Wan 2007]; p-cyanophenyl-alpha-L-arabinofuranoside + H2O -> p-cyanophenol + L-arabinofuranose [Wan 2007]; p-nitrophenyl-alpha-L-arabinofuranoside + H2O -> p-nitrophenol + L-arabinofuranose [Wan 2007]; phenyl-alpha-L-arabinofuranoside + H2O -> phenol + L-arabinofuranose [Wan 2007]
KM in Trichoderma koningii: 0.05 mM for p-nitrophenyl-alpha-L-arabinofuranoside (pH 4.1, 25°C, mutant enzyme D299N) [Wan 2007]; 0.1 mM for 2,5-dinitrophenyl-alpha-L-arabinofuranoside (pH 6.5, mutant enzyme D299G) [Wan 2007]; 0.2 mM for 4-chloro-2-nitrophenyl-alpha-L-arabinofuranoside (pH 6.5, mutant enzyme D299G) [Wan 2007]; 0.21 mM for p-nitrophenyl-alpha-L-arabinofuranoside (pH 4.1, 25°C, mutant enzyme D299G) [Wan 2007]; 0.21 mM for p-nitrophenyl-alpha-L-arabinofuranoside (pH 6.5, mutant enzyme D299G) [Wan 2007]; 0.22 mM for p-nitrophenyl-alpha-L-arabinofuranoside (pH 4.1, 25°C, mutant enzyme D221N) [Wan 2007]; 0.28 mM for phenyl-alpha-L-arabinofuranoside (pH 6.5, wild-type enzyme) [Wan 2007]; 0.28 mM for 2,5-dinitrophenyl-alpha-L-arabinofuranoside (pH 6.5, wild-type enzyme) [Wan 2007]; 0.3 mM for p-cyanophenyl-alpha-L-arabinofuranoside (pH 6.5, wild-type enzyme) [Wan 2007]; 0.3 mM for p-nitrophenyl-alpha-L-arabinofuranoside (pH 4.1, 25°C, mutant enzyme D170N) [Wan 2007]; 0.31 mM for p-nitrophenyl-alpha-L-arabinofuranoside (pH 6.5, wild-type enzyme) [Wan 2007]; 0.32 mM for p-nitrophenyl-alpha-L-arabinofuranoside (pH 4.1, 25°C, wild-type enzyme) [Wan 2007]; 0.37 mM for p-nitrophenyl-alpha-L-arabinofuranoside (pH 4.1, 25°C, mutant enzyme E223G) [Wan 2007]; 0.42 mM for 4-chloro-2-nitrophenyl-alpha-L-arabinofuranoside (pH 6.5, wild-type enzyme) [Wan 2007]; 0.54 mM for m-nitrophenyl-alpha-L-arabinofuranoside (pH 6.5, wild-type enzyme) [Wan 2007]; 0.65 mM for m-nitrophenyl-alpha-L-arabinofuranoside (pH 6.5, mutant enzyme D299G) [Wan 2007]; 0.69 mM for p-cyanophenyl-alpha-L-arabinofuranoside (pH 6.5, mutant enzyme D299G) [Wan 2007]; 0.88 mM for p-nitrophenyl-alpha-L-arabinofuranoside (pH 4.1, 25°C, mutant enzyme E223Q) [Wan 2007]; 3 mM for p-nitrophenyl-alpha-L-arabinofuranoside (pH 4.1, 25°C, mutant enzyme E310G) [Wan 2007]
kcat in Trichoderma koningii: 0.0003 s-1 for m-nitrophenyl-alpha-L-arabinofuranoside (pH 6.5, mutant enzyme D299G) [Wan 2007]; 0.0004 s-1 for p-cyanophenyl-alpha-L-arabinofuranoside (pH 6.5, mutant enzyme D299G) [Wan 2007]; 0.0005 s-1 for p-nitrophenyl-alpha-L-arabinofuranoside (pH 4.1, 25°C, mutant enzyme E223Q) [Wan 2007]; 0.003 s-1 for p-nitrophenyl-alpha-L-arabinofuranoside (pH 4.1, 25°C, mutant enzyme D221N) [Wan 2007]; 0.014 s-1 for p-nitrophenyl-alpha-L-arabinofuranoside (pH 6.5, mutant enzyme D299G) [Wan 2007]; 0.016 s-1 for p-nitrophenyl-alpha-L-arabinofuranoside (pH 4.1, 25°C, mutant enzyme D299N) [Wan 2007]; 0.03-0.55 s-1 for 4-chloro-2-nitrophenyl-alpha-L-arabinofuranoside (pH 6.5, wild-type enzyme) [Wan 2007]; 0.08 s-1 for p-nitrophenyl-alpha-L-arabinofuranoside (pH 4.1, 25°C, mutant enzyme D299G) [Wan 2007]; 0.12 s-1 for 4-chloro-2-nitrophenyl-alpha-L-arabinofuranoside (pH 6.5, mutant enzyme D299G) [Wan 2007]; 0.3 s-1 for p-nitrophenyl-alpha-L-arabinofuranoside (pH 4.1, 25°C, mutant enzyme E310G) [Wan 2007]; 0.68 s-1 for p-nitrophenyl-alpha-L-arabinofuranoside (pH 4.1, 25°C, mutant enzyme D170N) [Wan 2007]; 0.69 s-1 for 2,5-dinitrophenyl-alpha-L-arabinofuranoside (pH 6.5, mutant enzyme D299G) [Wan 2007]; 1.23 s-1 for phenyl-alpha-L-arabinofuranoside (pH 6.5, wild-type enzyme) [Wan 2007]; 1.7 s-1 for p-cyanophenyl-alpha-L-arabinofuranoside (pH 6.5, wild-type enzyme) [Wan 2007]; 2.02 s-1 for m-nitrophenyl-alpha-L-arabinofuranoside (pH 6.5, wild-type enzyme) [Wan 2007]; 2.84 s-1 for p-nitrophenyl-alpha-L-arabinofuranoside (pH 6.5, wild-type enzyme) [Wan 2007]; 6.52 s-1 for 4-chloro-2-nitrophenyl-alpha-L-arabinofuranoside (pH 6.5, wild-type enzyme) [Wan 2007]; 8.25 s-1 for 2,5-dinitrophenyl-alpha-L-arabinofuranoside (pH 6.5, wild-type enzyme) [Wan 2007]; 21 s-1 for p-nitrophenyl-alpha-L-arabinofuranoside (pH 4.1, 25°C, wild-type enzyme) [Wan 2007]; 22 s-1 for p-nitrophenyl-alpha-L-arabinofuranoside (pH 4.1, 25°C, mutant enzyme E223G) [Wan 2007]
Variants in Trichoderma koningii: D170N (kcat is 31fold lower than wild-type value) [Wan 2007]; D221N (significant decrease in catalytic activity, kcat is 7000fold lower than wild-type value) [Wan 2007]; D299G (kcat is 263fold lower than wild-type value) [Wan 2007]; D299N (significant decrease in catalytic activity, kcat is 1300fold lower than wild-type value) [Wan 2007]; E223Q (enzyme is nearly inactive) [Wan 2007]; E310G (kcat is 70fold lower than wild-type value) [Wan 2007]
Subunits in Trichoderma koningii: x * 50000, SDS-PAGE [Wan 2007]
Molecular weight in Trichoderma koningii: 50000 Da (x * 50000, SDS-PAGE) [Wan 2007]
pH optimum in Trichoderma koningii: 2.8-3.2 [Wan 2007]
pH range in Trichoderma koningii: 2-4 (pH 2: about 70% of maximal activity, pH 4.0: about 80% of maximal activity) [Wan 2007]
pH stability in Trichoderma koningii: 2-8.3 (25°C, 2 h, stable) [Wan 2007]
Cloning in Trichoderma koningii: expression in Pichia pastoris [Wan 2007]
Purification in Trichoderma koningii: recombinant enzyme [Wan 2007]
Substrates and products in Streptomyces avermitilis: 5-O-alpha-L-arabinofuranosyl-alpha-L-arabinofuranoside + H2O -> alpha-L-arabinofuranose [Ichinose 2008]; debrached 1,5-arabinan + H2O -> ? [Ichinose 2008]; does not hydrolyse arabinoxylan, arabinogalactan, gum arabic, and arabinan [Ichinose 2008]; does not hydrolyse methyl 2-O-alpha-L-arabinofuranosyl-alpha-L-arabinofuranoside, methyl 3-O-alpha-L-arabinofuranosyl-alpha-L-arabinofuranoside [Ichinose 2008]; does not hydrolyze p-nitrophenyl-alpha-L-arabinopyranoside, p-nitrophenyl-beta-D-xylopyranoside, or p-nitrophenyl-beta-D-galactopyranoside [Ichinose 2008]; p-nitrophenyl alpha-L-arabinofuranoside + H2O -> p-nitrophenol + L-arabinofuranose [Ichinose 2008]; 4-nitrophenyl alpha-L-arabinofuranoside + H2O -> 4-nitrophenol + alpha-L-arabinofuranose [Fujimoto 2010]; alpha-1,5-L-arabinofuranobiose + H2O -> L-arabinofuranose [Fujimoto 2010]; the enzyme shows no activity towards alpha-1,2-L-arabinofuranobiose and alpha-1,3-L-arabinofuranobiose [Fujimoto 2010]
KM in Streptomyces avermitilis: 0.001 mM for 4-nitrophenyl alpha-L-arabinofuranoside (mutant enzyme D20N, in 0.2 M Na2HPO4, 0.1 M citric acid, pH 6.0, at 30°C) [Fujimoto 2010]; 0.5 mM for 4-nitrophenyl alpha-L-arabinofuranoside (wild type enzyme, in 0.2 M Na2HPO4, 0.1 M citric acid, pH 6.0, at 30°C) [Fujimoto 2010]; 1.1 mM for 4-nitrophenyl alpha-L-arabinofuranoside (mutant enzyme N159L, in 0.2 M Na2HPO4, 0.1 M citric acid, pH 6.0, at 30°C) [Fujimoto 2010]; 1.7 mM for 4-nitrophenyl alpha-L-arabinofuranoside (mutant enzyme N159A, in 0.2 M Na2HPO4, 0.1 M citric acid, pH 6.0, at 30°C) [Fujimoto 2010]; 11.5 mM for 4-nitrophenyl alpha-L-arabinofuranoside (mutant enzyme Y192A, in 0.2 M Na2HPO4, 0.1 M citric acid, pH 6.0, at 30°C) [Fujimoto 2010]; 40.7 mM for 4-nitrophenyl alpha-L-arabinofuranoside (mutant enzyme L289A, in 0.2 M Na2HPO4, 0.1 M citric acid, pH 6.0, at 30°C) [Fujimoto 2010]
kcat in Streptomyces avermitilis: 0.002 s-1 for 4-nitrophenyl alpha-L-arabinofuranoside (mutant enzyme D20N, in 0.2 M Na2HPO4, 0.1 M citric acid, pH 6.0, at 30°C) [Fujimoto 2010]; 0.11 s-1 for 4-nitrophenyl alpha-L-arabinofuranoside (wild type enzyme, in 0.2 M Na2HPO4, 0.1 M citric acid, pH 6.0, at 30°C) [Fujimoto 2010]; 0.56 s-1 for 4-nitrophenyl alpha-L-arabinofuranoside (mutant enzyme N159A, in 0.2 M Na2HPO4, 0.1 M citric acid, pH 6.0, at 30°C) [Fujimoto 2010]; 0.62 s-1 for 4-nitrophenyl alpha-L-arabinofuranoside (mutant enzyme L289A, in 0.2 M Na2HPO4, 0.1 M citric acid, pH 6.0, at 30°C) [Fujimoto 2010]; 1.07 s-1 for 4-nitrophenyl alpha-L-arabinofuranoside (mutant enzyme Y192A, in 0.2 M Na2HPO4, 0.1 M citric acid, pH 6.0, at 30°C) [Fujimoto 2010]; 4.55 s-1 for 4-nitrophenyl alpha-L-arabinofuranoside (mutant enzyme N159L, in 0.2 M Na2HPO4, 0.1 M citric acid, pH 6.0, at 30°C) [Fujimoto 2010]
kcat/KM in Streptomyces avermitilis: 0.00015 mM-1 s-1 for 4-nitrophenyl alpha-L-arabinofuranoside (mutant enzyme D20N, in 0.2 M Na2HPO4, 0.1 M citric acid, pH 6.0, at 30°C) [Fujimoto 2010]; 0.015 mM-1 s-1 for 4-nitrophenyl alpha-L-arabinofuranoside (mutant enzyme L289A, in 0.2 M Na2HPO4, 0.1 M citric acid, pH 6.0, at 30°C) [Fujimoto 2010]; 0.067 mM-1 s-1 for alpha-1,5-L-arabinofuranobiose (mutant enzyme L289A, in 0.2 M Na2HPO4, 0.1 M citric acid, pH 6.0, at 30°C) [Fujimoto 2010]; 0.09 mM-1 s-1 for 4-nitrophenyl alpha-L-arabinofuranoside (mutant enzyme Y192A, in 0.2 M Na2HPO4, 0.1 M citric acid, pH 6.0, at 30°C) [Fujimoto 2010]; 0.18 mM-1 s-1 for alpha-1,5-L-arabinofuranobiose (mutant enzyme N159L, in 0.2 M Na2HPO4, 0.1 M citric acid, pH 6.0, at 30°C) [Fujimoto 2010]; 0.22 mM-1 s-1 for 4-nitrophenyl alpha-L-arabinofuranoside (wild type enzyme, in 0.2 M Na2HPO4, 0.1 M citric acid, pH 6.0, at 30°C) [Fujimoto 2010]; 0.33 mM-1 s-1 for 4-nitrophenyl alpha-L-arabinofuranoside (mutant enzyme N159A, in 0.2 M Na2HPO4, 0.1 M citric acid, pH 6.0, at 30°C) [Fujimoto 2010]; 1.78 mM-1 s-1 for alpha-1,5-L-arabinofuranobiose (mutant enzyme N159A, in 0.2 M Na2HPO4, 0.1 M citric acid, pH 6.0, at 30°C) [Fujimoto 2010]; 4.14 mM-1 s-1 for 4-nitrophenyl alpha-L-arabinofuranoside (mutant enzyme N159L, in 0.2 M Na2HPO4, 0.1 M citric acid, pH 6.0, at 30°C) [Fujimoto 2010]; 11.15 mM-1 s-1 for alpha-1,5-L-arabinofuranobiose (mutant enzyme Y192A, in 0.2 M Na2HPO4, 0.1 M citric acid, pH 6.0, at 30°C) [Fujimoto 2010]; 63.6 mM-1 s-1 for alpha-1,5-L-arabinofuranobiose (wild type enzyme, in 0.2 M Na2HPO4, 0.1 M citric acid, pH 6.0, at 30°C) [Fujimoto 2010]
Specific activity in Streptomyces avermitilis: 2.92 µmol/min/mg (p-nitrophenyl alpha-L-arabinofuranoside, alpha-L-arabinofuranoside) [Ichinose 2008]
Variants in Streptomyces avermitilis: D135A (inactive) [Fujimoto 2010]; D135N (inactive) [Fujimoto 2010]; D20A (inactive) [Fujimoto 2010]; D20N (the mutant shows 0.7% of wild type activity) [Fujimoto 2010]; E196A (inactive) [Fujimoto 2010]; L289A (the mutant shows 10% of wild type activity) [Fujimoto 2010]; N159A (the mutant shows 1.5fold increased activity compared to the wild type) [Fujimoto 2010]; N159L (the mutant shows 19fold increased activity compared to the wild type) [Fujimoto 2010]; Y192A (the mutant shows 40% of wild type activity) [Fujimoto 2010]
Molecular weight in Streptomyces avermitilis: 35000 Da (SDS-PAGE, CBM42-deleted mutant, predicted molecular mass 33000 Da) [Ichinose 2008]; 53000 Da (SDS-PAGE, recombinant SaAraf43A, predicted molecular mass 52000 Da) [Ichinose 2008]
pH optimum in Streptomyces avermitilis: 6 [Ichinose 2008]
pH range in Streptomyces avermitilis: 5-6.5 [Ichinose 2008]
Temperature optimum in Streptomyces avermitilis: 45 °C [Ichinose 2008]
pH stability in Streptomyces avermitilis: 5-6.5 (30°C, more than 80% of the activity is retained) [Ichinose 2008]
Thermal stability in Streptomyces avermitilis: 30 °C (more than 80% activity is retained after incubation at 30°C for 60 min) [Ichinose 2008]
Crystal structure in Streptomyces avermitilis: sitting drop vapor diffusion method, using 0.8 M sodium citrate, 0.2 M sodium chloride, and 0.1 M Tris, pH 7.0 [Fujimoto 2010]
Cloning in Streptomyces avermitilis: expression in Escherichia coli BL21 (DE3) [Ichinose 2008]; expressed in Escherichia coli BL21gold (DE3) cells [Fujimoto 2010]
Purification in Streptomyces avermitilis: Ni-nitrilotriacetic acid (NTA) agarose column chromatography, sodium dodecyl sulfate polyacrylamide gel electrophoresis (SDS-PAGE) [Ichinose 2008]
Reaction and mechanism in Aspergillus luchuensis: 1,5-alpha-L-arabinofuranohexaose + 5 H2O = 6 alpha-L-arabinofuranose (the enzyme also acts on alpha-L-arabinofuranosides, alpha-L-arabinans containing (1,3)- and/or (1,5)-linkages, arabinoxylans and arabinogalactans, some beta-galactosidases, EC 3.2.1.23, and beta-D-fucosidases, EC 3.2.1.38, also hydrolyse alpha-L-arabinosides) [Miyanaga 2004a]
Substrates and products in Aspergillus luchuensis: arabinoxylan + H2O -> ? (the arabinose-binding domain of AkAbf54 is named AkCBM42. In the complex between AkAbf54 and arabinofuranosyl-alpha-1,2-xylobiose, the arabinose moiety occupies the binding pocket of AkCBM42, whereas the xylobiose moiety is exposed to the solvent. AkCBM42 facilitates the hydrolysis of insoluble arabinoxylan, because mutants at the arabinose binding site exhibit markedly decreased activity. AkCBM42 interacts with arabinose-substituted, but not with unsubstituted, hemicelluloses) [Miyanaga 2006a]; arabinan + H2O -> ? [Koseki 2006]; debranched arabinan + H2O -> ? [Koseki 2006]; p-nitrophenyl-alpha-L-arabinofuranoside + H2O -> p-nitrophenol + L-arabinofuranose [Koseki 2006]
KM in Aspergillus luchuensis: 0.69 mM for p-nitrophenyl-alpha-L-arabinofuranoside (pH 4.0, 37°C, mutant enzyme N83Q/N202Q) [Koseki 2006]; 0.86 mM for p-nitrophenyl-alpha-L-arabinofuranoside (pH 4.0, 37°C, mutant enzyme N202Q) [Koseki 2006]; 1.04 mM for p-nitrophenyl-alpha-L-arabinofuranoside (pH 4.0, 37°C, wild-type enzyme) [Koseki 2006]; 1.07 mM for p-nitrophenyl-alpha-L-arabinofuranoside (pH 4.0, 37°C, mutant enzyme N83Q) [Koseki 2006]
kcat in Aspergillus luchuensis: 0.0694 s-1 for p-nitrophenyl-alpha-L-arabinofuranoside (pH 4.0, 37°C, mutant enzyme N83Q/N202Q) [Koseki 2006]; 0.0755 s-1 for p-nitrophenyl-alpha-L-arabinofuranoside (pH 4.0, 37°C, mutant enzyme N202Q) [Koseki 2006]; 0.0898 s-1 for p-nitrophenyl-alpha-L-arabinofuranoside (pH 4.0, 37°C, mutant enzyme N83Q) [Koseki 2006]; 0.099 s-1 for p-nitrophenyl-alpha-L-arabinofuranoside (pH 4.0, 37°C, wild-type enzyme) [Koseki 2006]
Post-translational modification in Aspergillus luchuensis: glycoprotein (the native enzyme contains N-linked oligosaccharides. The Asn202-linked oligosaccharide may contribute to thermostability) [Koseki 2006]
Variants in Aspergillus luchuensis: N202Q (T50-value is 3°C lower than wild-type value. Vmax towards p-nitrophenyl-alpha-L-arabinofuranoside is 0.76fold of wild-type value. No significant effect on kcat/Km with p-nitrophenyl-alpha-L-arabinofuranoside as substrate. Significant decrease in specific activity towards arabinan and debranched arabinan compared to wild-type enzyme) [Koseki 2006]; N83Q (T50-value is 1°C lower than wild-type value. No significant effect on kcat/Km) [Koseki 2006]; N83Q/N202Q (T50-value is 3°C lower than wild-type valueVmax towards p-nitrophenyl-alpha-L-arabinofuranoside is 0.71fold of wild-type value. No significant effect on kcat/K with p-nitrophenyl-alpha-L-arabinofuranoside as substrate. Significant decrease in specific activity towards arabinan and debranched arabinan compared to wild-type enzyme) [Koseki 2006]
Subunits in Aspergillus luchuensis: x * 59000, mutant N83Q/N202Q, SDS-PAGE [Koseki 2006]; x * 60700, mutant N83Q, SDS-PAGE [Koseki 2006]; x * 62000, mutant N202Q, SDS-PAGE [Koseki 2006]; x * 64500, wild-type enzyme, SDS-PAGE [Koseki 2006]
Molecular weight in Aspergillus luchuensis: 62000 Da (AkAbfB) [Numan 2006]; 80000 Da (AkAbfA) [Numan 2006]; 59000 Da (x * 59000, mutant N83Q/N202Q, SDS-PAGE) [Koseki 2006]; 60700 Da (x * 60700, mutant N83Q, SDS-PAGE) [Koseki 2006]; 62000 Da (x * 62000, mutant N202Q, SDS-PAGE) [Koseki 2006]; 64500 Da (x * 64500, wild-type enzyme, SDS-PAGE) [Koseki 2006]
pH optimum in Aspergillus luchuensis: 4 [Numan 2006]; 4 (hydrolytic activity of wild-type enzyme) [Koseki 2006]
Temperature optimum in Aspergillus luchuensis: 55 °C [Numan 2006]
pH stability in Aspergillus luchuensis: 3-7 (stable) [Koseki 2006]
Thermal stability in Aspergillus luchuensis: 60 °C (T50-value of mutant enzyme N202Q is 60.1°C) [Koseki 2006]; 60 °C (T50-value of mutant enzyme N83Q/N202Q is 60.1°C) [Koseki 2006]; 62 °C (T50-value of mutant enzyme N83Q is 62.2°C) [Koseki 2006]; 63 °C (T50-value of wild-type enzyme is 63.3°C) [Koseki 2006]
Crystal structure in Aspergillus luchuensis: recombinant enzyme, expressed in Escherichia coli and Pichia pastoris, X-ray diffraction structure determination and analysis at 1.8 A resolution [Miyanaga 2004a]; to determine the structure of the complex between AkAbf54 and arabinofuranosyl-alpha-1,2-xylobiose derived from natural xylan, the E221A mutant is used to prevent hydrolysis of the ligand. Measurement of the crystallographic data of the E221A mutant soaked with arabinotriose at a 2.8 A resolution [Miyanaga 2006a]; crystal structure of GH54 alpha-L-arabinofuranosidase [Miyanaga 2006b]
Cloning in Aspergillus luchuensis: expression in Escherichia coli and Pichia pastoris [Miyanaga 2004a]; expression in Pichia pastori as an active enzyme accumulated in the culture broth, wild-type and mutant enzymes lacking one or both asparagine residues in the N-glycosylation sites N83Q, N202Q and N83Q/N202Q [Koseki 2006]
Application in Aspergillus luchuensis: biotechnology (degradation of lignocellulose, hemicellulose and pectin) [Numan 2006]; food industry (clarification of fruit juices for wine industry) [Numan 2006]
Natural substrates and products in Streptomyces sp.: beet arabinan + H2O -> L-arabinose + ? [Kaji 1981, Hespell 1992]; beet arabinan + H2O => L-arabinose + ? [Lee 1987, Manin 1994, Luonteri 1995]
Substrates and products in Streptomyces sp.: 1,3-arabinan + H2O -> L-arabinose [Kaji 1981]; 1,5-L-arabinan + H2O => L-arabinose + ? [Kaji 1981, Tajana 1992, Luonteri 1995]; L-arabinogalactan + H2O -> L-arabinose + ? [Kaji 1981, Lee 1987, Manin 1994, Fernandez-Espinar 1994]; L-arabinoxylan + H2O => L-arabinose + ? [Kaji 1981, Lee 1987, Tajana 1992, Manin 1994]; inactive on gum arabic and p-nitrophenyl-alpha- and beta-galactopyranosides, purified enzyme is inactive on xylan, galactan, soluble starch, carboxymethyl cellulose, xyloside, glycoside, mannoside, fucoside, N-acetyl-glucosaminides and N-acetyl-galactosaminides [Kaji 1981]; p-nitrophenyl-alpha-L-arabinofuranoside + H2O -> p-nitrophenol + L-arabinose [Kaji 1981, Greve 1984, Lee 1987, Hespell 1992, Tajana 1992, Manin 1994, Schyns 1994, Luonteri 1995]; phenyl alpha-L-arabinofuranoside + H2O => L-arabinose + phenol [Greve 1984, Lee 1987, Hespell 1992, Tajana 1992, Manin 1994, Schyns 1994, Fernandez-Espinar 1994, Kaneko 1994, Luonteri 1995]; 4-nitrophenyl alpha-L-arabinofuranoside + H2O -> 4-nitrophenol + L-arabinofuranose [Kurakake 2014]; corn hull arabinoxylan + H2O -> ? (efficiently produces L-arabinose from high arabinose-content corn hull arabinoxylan, that has a ratio of arabinose to xylose of 0.6) [Kurakake 2014]; substrate specificity, overview. No activity with 4-nitrophenyl-alpha-L-arabinopyranoside, 4-nitrophenyl-alpha-D-galactopyranoside, and 4-nitrophenyl-beta-D-xylopyranoside, and arabinogalactan from larch [Kurakake 2014]; sugar beet arabinan + H2O -> ? [Kurakake 2014]
Inhibitors (-) in Streptomyces sp.: Ag+ [Kaji 1981]; Ca2+ [Kaji 1981]; Hg2+ (1 mM Hg(Ch3COO)2) [Kaji 1981]; p-chloromercuribenzoate [Kaji 1981]; Hg2+ [Fernandez-Espinar 1994]
KM in Streptomyces sp.: 3.6 mM for p-nitrophenyl-alpha-L-arabinofuranoside [Kaji 1981, Lee 1987, Hespell 1992]
Specific activity in Streptomyces sp.: 3.4 µmol/min/mg [Kaji 1981, Tajana 1992]
Function in Streptomyces sp.: evolution (the enzyme belongs to the alpha-L-AF C superfamily, which is associated with glycoside hydrolase family 51, but the enzyme's properties are unique) [Kurakake 2014]; tryptic peptide mass fingerprinting, overview [Kurakake 2014]
Subunits in Streptomyces sp.: monomer [Lee 1987]; monomer (1 * 92000) [Hespell 1992]; x * 45248, sequence calculation, x * 31000, SDS-PAGE [Kurakake 2014]
Molecular weight in Streptomyces sp.: 92000 Da (strain 17-1, gel filtration) [Kaji 1981, Hespell 1992]; 92000 Da [Lee 1987]; 31000 Da (x * 45248, sequence calculation, x * 31000, SDS-PAGE) [Kurakake 2014]; 45248 Da (x * 45248, sequence calculation, x * 31000, SDS-PAGE) [Kurakake 2014]
pH optimum in Streptomyces sp.: 6 [Kaji 1981, Lee 1987, Hespell 1992, Manin 1994]; 6 (at 40°C) [Kurakake 2014]
pH range in Streptomyces sp.: 4-10 [Kaji 1981]; 3-10 (activity range, profile overview) [Kurakake 2014]
Temperature optimum in Streptomyces sp.: 50 °C (at pH 5.0) [Kurakake 2014]
Temperature range in Streptomyces sp.: 30-60 °C (activity range, profile overview) [Kurakake 2014]
pH stability in Streptomyces sp.: 4-10 (stable for 72 h at 2°C, loses 38% of its original activity at pH 9.0) [Kaji 1981]; 4-9 [Lee 1987, Hespell 1992]; 3 (purified recombinant enzyme, 60 min, no activity remaining) [Kurakake 2014]; 4 (purified recombinant enzyme, 60 min, 50% activity remaining) [Kurakake 2014]; 5-7 (purified recombinant enzyme, 60 min, full activity remaining) [Kurakake 2014]; 8-9 (purified recombinant enzyme, 60 min, 80% activity remaining) [Kurakake 2014]; 10-11 (purified recombinant enzyme, 60 min, 60% activity remaining) [Kurakake 2014]
Thermal stability in Streptomyces sp.: 30 °C (purified recombinant enzyme, 60 min, stable up to) [Kurakake 2014]; 40 °C (purified recombinant enzyme, 60 min, 90% activity remaining) [Kurakake 2014]; 50 °C (purified recombinant enzyme, 60 min, 40% activity remaining) [Kurakake 2014]; 60 °C (purified recombinant enzyme, 60 min, no activity remaining) [Kurakake 2014]
Cloning in Streptomyces sp.: DNA and amino acid sequence determination and analysis, sequence comparisons [Kurakake 2014]
Natural substrates and products in Aspergillus terreus: beet arabinan + H2O => L-arabinose + ? [Luonteri 1995, De Ioannes 2000, Yanai 2000]; oat spelt xylan + H2O -> L-arabinose + ? [Luonteri 1995, Debeche 2000, De Ioannes 2000]; rye flour arabinoxylan + H2O -> L-arabinofuranose + ? [Luonteri 1995]; rye flour arabinoxylan + H2O -> L-arabinose + ? [Luonteri 1995]; softwood Kraft pulp + H2O -> L-arabinose + ? (arabinoglucuronoxlan I and II) [Luonteri 1995]; beet arabinan + H2O -> L-arabinose + ? [Luonteri 1999]; wheat bran + H2O -> L-arabinose + ? [Luonteri 1999, De Ioannes 2000]
Substrates and products in Aspergillus terreus: L-arabinan + H2O -> (1,5-alpha-L-arabinose)25 + ? [Luonteri 1995, Yanai 2000]; L-arabinoglucuronoxylan + H2O -> L-arabinose + ? [Luonteri 1995, Luonteri 1999]; lacks the ability to hydrolyze efficiently alpha-1,5-linked arabinan, able to release alpha-1,3-linked arabinose subunits as only product from polymeric arabinoglucuronoxylan [Luonteri 1995]; p-nitrophenyl-alpha-L-arabinofuranoside + H2O -> p-nitrophenol + L-arabinose [Luonteri 1995, Le Clinche 1997, Luonteri 1999, Debeche 2000, De Ioannes 2000, Yanai 2000]; phenyl alpha-L-arabinofuranoside + H2O => L-arabinose + phenol [Luonteri 1995, Le Clinche 1997, Luonteri 1999, Debeche 2000, De Ioannes 2000, Yanai 2000]; L-arabinogalactan + H2O -> L-arabinose + ? [Luonteri 1999, Yanai 2000]
Activators (+) in Aspergillus terreus: arabitol (best inducer) [Le Clinche 1997, De Ioannes 2000]
Inhibitors (-) in Aspergillus terreus: Cu2+ [Le Clinche 1997, Debeche 2000, Yanai 2000]; glucose (reduces original activity of ABF2 and ABF3 by 20%) [Le Clinche 1997]; Hg2+ [Le Clinche 1997, Debeche 2000, Yanai 2000]
KM in Aspergillus terreus: 0.31 mM for p-nitrophenyl-alpha-L-arabinofuranoside (isoenzyme ABF3) [Le Clinche 1997]; 0.35 mM for p-nitrophenyl-alpha-L-arabinofuranoside (isoenzyme ABF1) [Le Clinche 1997]; 0.47 mM for p-nitrophenyl-alpha-L-arabinofuranoside (isoenzyme ABF2) [Le Clinche 1997]
Specific activity in Aspergillus terreus: 10.5 µmol/min/mg (isoenzyme ABF3) [Le Clinche 1997]; 50.4 µmol/min/mg (isoenzyme ABF2) [Le Clinche 1997]; 76.6 µmol/min/mg (isoenzyme ABF1) [Le Clinche 1997]
Molecular weight in Aspergillus terreus: 39000 Da (isoenzyme A, SDS-PAGE) [Luonteri 1995]; 59000 Da (isoenzyme B1+B2, SDS-PAGE) [Luonteri 1995]; 78500 Da (isoenzyme ABF3) [Le Clinche 1997]; 82000 Da (isoenzyme ABF2) [Le Clinche 1997]; 90000 Da (isoenzyme ABF21) [Le Clinche 1997]
pH optimum in Aspergillus terreus: 3.5-4.5 [Luonteri 1995]; 5 [Luonteri 1995]; 5 (isoenzyme ABF1 and ABF2) [Le Clinche 1997]; 5.5 (isoenzyme ABF3) [Le Clinche 1997]
pH range in Aspergillus terreus: 2.5-8 [Luonteri 1995]
Temperature optimum in Aspergillus terreus: 50 °C (isoenzyme ABF1) [Le Clinche 1997]; 60 °C (isoenzyme ABF1) [Le Clinche 1997]; 65 °C (isoenzyme ABF3) [Le Clinche 1997]; 50 °C [De Ioannes 2000, Yanai 2000]; 60 °C [De Ioannes 2000]
Temperature range in Aspergillus terreus: 20-65 °C [Luonteri 1995]; 24-75 °C [Le Clinche 1997]
pH stability in Aspergillus terreus: 3-4.4 [Le Clinche 1997]
Thermal stability in Aspergillus terreus: 60 °C (isoenzymes ABF1 and ABF3 seemed to be quite stable) [Le Clinche 1997]; 65 °C (isoenzyme ABF2 retains 7% activity after 4 h) [Le Clinche 1997]; 70 °C (isoenzymes ABF1 and ABF3, half-life 2 h and 5 h) [Le Clinche 1997]
Purification in Aspergillus terreus: 3 isoenzymes [Luonteri 1995, Le Clinche 1997]
Application in Aspergillus terreus: nutrition (utilization of the enzyme in food and feed, potential application in enology) [Luonteri 1995]; paper production (utilization in pulp and paper industry) [Luonteri 1995]; paper production [De Ioannes 2000]; nutrition [Yanai 2000]

Enzyme: EC 3.2.1.55: non-reducing end alpha-L-arabinofuranosidase.
Protein in Trichoderma koningii: studied in [Wan 2007]
Names used in Trichoderma koningii: ABF [Wan 2007]; GH family 54 alpha-L-arabinofuranosidase [Wan 2007]
Protein in Streptomyces avermitilis: Araf43A (Q82P90) [Ichinose 2008]; studied in [Fujimoto 2010]
Names used in Streptomyces avermitilis: alpha-L-arabinofuranosidase [Ichinose 2008, Fujimoto 2010]; Araf43A [Fujimoto 2010]; exo-1,5-alpha-L-arabinofuranosidase [Fujimoto 2010]
Protein in Aspergillus luchuensis: studied in [Miyanaga 2004a, Miyanaga 2004b, Numan 2006, Koseki 2006]; abfB (Q8NK89) [Miyanaga 2006a]; IFO 4308 [Miyanaga 2006b]
Names used in Aspergillus luchuensis: AkAbfB [Miyanaga 2004a]; alpha-L-arabinofuranosidase [Miyanaga 2004a, Miyanaga 2004b, Numan 2006]; AbfA [Miyanaga 2004b]; AbfB [Miyanaga 2004b]; AkAbf [Numan 2006]; alpha-L-Afase [Numan 2006]; alpha-L-arabinofuranoside arabinofuranohydrolase [Numan 2006]; AkAbf54 [Miyanaga 2006a, Koseki 2006, Miyanaga 2006b]; family 54 alpha-L-arabinofuranosidase [Miyanaga 2006a]; alpha-L-arabinofuranosidase 54 [Koseki 2006]; GH54 alpha-L-arabinofuranosidase [Miyanaga 2006b]
Protein in Streptomyces sp.: no. 003; no. 17-1 [Kaji 1981]; no. 065; no. 17-1 [Greve 1984]; no. 17-1 [Lee 1987, Tajana 1992, Manin 1994, Schyns 1994, Kaneko 1994]; studied in [Hespell 1992, Fernandez-Espinar 1994, Luonteri 1995]; B6ZGN5 (isolated from soil) [Kurakake 2014]
Protein in Aspergillus terreus: studied in [Luonteri 1995, Luonteri 1999, Debeche 2000, De Ioannes 2000]; CECT 2663; VTT-D-82209 [Le Clinche 1997]; CECT 2663 [Yanai 2000]

References:
[Kaji 1981] Kaji, A.; Sato, M.; Tsutsui, Y. An alpha-L-arabinofuranosidase produced by wild-type Streptomyces sp. No. 17-1 (1981), Agric. Biol. Chem., 45, 925-931.
[Greve 1984] Greve, L.C.; Labavitch, J.M.; Hungate, R.E. alpha-L-Arabinofuranosidase from Ruminococcus albus 8: purification and possible role in hydrolysis of alfalfa cell wall (1984), Appl. Environ. Microbiol., 47, 1135-1140.
[Lee 1987] Lee, S.F.; Forsberg, C.W. Purification and characterization of an alpha-L-arabinofuranosidase from Clostridium acetobutylicum ATCC 824 (1987), Can. J. Microbiol., 33, 1011-1016.
[Hespell 1992] Hespell, R.B.; O'Bryan, P. Purification and characterization of an alpha-L-arabinofuranosidase from Butyrivibrio fibrisolvens GS113 (1992), Appl. Environ. Microbiol., 58, 1082-1088.
[Tajana 1992] Tajana, E.; Fiechter, A.; Zimmermann, W. Purification and characterization of two alpha-L-arabinofuranosidases from Streptomyces diastaticus (1992), Appl. Environ. Microbiol., 58, 1447-1450.
[Manin 1994] Manin, C.; Shareek, F.; Morosoli, R.; Klueppel, D. Purification and characterization of an alpha-L-arabinofuranosidase from Streptomyces lividans 66 and DNA sequence of the gene (abfA) (1994), Biochem. J., 302, 443-449.
[Schyns 1994] Schyns, P.J.Y.M.J.; de Frankrijker, J.; Zehnder, A.J.B.; Stams, A.J.M. Production, purification and characterization of an alpha-L-arabinofuranosidase from Bacteroides xylanolyticus X5-1 (1994), Appl. Microbiol. Biotechnol., 42, 548-554.
[Fernandez-Espinar 1994] Fernandez-Espinar, M.T.; Pena, J.L.; Pinaga, F.; Valles, S. alpha-L-arabinofuranosidase production by Aspergillus nidulans (1994), FEMS Microbiol. Lett., 115, 107-112.
[Kaneko 1994] Kaneko, S.; Sano, M.; Kusakabe, I. Purification and some properties of alpha-L-arabinofuranosidase from Bacillus subtilis 3-6 (1994), Appl. Environ. Microbiol., 60, 3425-3428.
[Luonteri 1995] Luonteri, E.; Siika-aho, M.; Tenkanen, M.; Viikari, L. Purification and characterization of three alpha-arabinosidases from Aspergillus terreus (1995), J. Biotechnol., 38, 279-291.
[Le Clinche 1997] Le Clinche, F.; Pinaga, F.; Ramon, D.; Valles, S. alpha-L-arabinofuranosidases from Aspergillus terreus with potential application in enology: Induction, purification, and characterization (1997), J. Agric. Food Chem., 45, 2379-2383.
[Luonteri 1999] Luonteri, E.; Kroon, P.A.; Tenkanen, M.; Teleman, A.; Williamson, G. Activity of an Aspergillus terreus alpha-arabinofuranosidase on phenolic-substituted oligosaccharides (1999), J. Biotechnol., 67, 41-48.
[Debeche 2000] Debeche, T.; Cummings, N.; Connerton, I.; Debeire, P.; O'Donohue, M.J. Genetic and biochemical characterization of a highly thermostable alpha-L-arabinofuranosidase from Thermobacillus xylanilyticus (2000), Appl. Environ. Microbiol., 66, 1734-1736.
[De Ioannes 2000] De Ioannes, P.; Peirano, A.; Steiner, J.; Eyzaguirre, J. An alpha-L-arabinofuranosidase from Penicillium purpurogenum: Production, purification and properties (2000), J. Biotechnol., 76, 253-258.
[Yanai 2000] Yanai, T.; Sato, M. Purification and characterization of a novel alpha-L-arabinofuranosidase from Pichia capsulata X91 (2000), Biosci. Biotechnol. Biochem., 64, 1181-1188.
[Miyanaga 2004a] Miyanaga, A.; Koseki, T.; Matsuzawa, H.; Wakagi, T.; Shoun, H; Fushinobu, S. Expression, purification, crystallization, and preliminary X-ray analysis of alpha-L-arabinofuranosidase B from Aspergillus kawachii (2004), Acta Crystallogr. Sect. D, 60, 1286-1288.
[Miyanaga 2004b] Miyanaga, A.; Koseki, T.; Matsuzawa, H.; Wakagi, T.; Shoun, H.; Fushinobu, S. Crystal structure of a family 54 alpha-L-arabinofuranosidase reveals a novel carbohydrate-binding module that can bind arabinose (2004), J. Biol. Chem., 279, 44907-44914.
[Numan 2006] Numan, M.T.; Bhosle, N.B. alpha-L-Arabinofuranosidases: the potential applications in biotechnology (2006), J. Ind. Microbiol. Biotechnol., 33, 247-260.
[Miyanaga 2006a] Miyanaga, A.; Koseki, T.; Miwa, Y.; Mese, Y.; Nakamura, S.; Kuno, A.; Hirabayashi, J.; Matsuzawa, H.; Wakagi, T.; Shoun, H.; Fushinobu, S. The family 42 carbohydrate-binding module of family 54 alpha-L-arabinofuranosidase specifically binds the arabinofuranose side chain of hemicellulose (2006), Biochem. J., 399, 503-511.
[Wan 2007] Wan, C.F.; Chen, W.H.; Chen, C.T.; Chang, M.D.; Lo, L.C.; Li, Y.K. Mutagenesis and mechanistic study of a glycoside hydrolase family 54 alpha-L-arabinofuranosidase from Trichoderma koningii (2007), Biochem. J., 401, 551-558.
[Koseki 2006] Koseki, T.; Miwa, Y.; Mese, Y.; Miyanaga, A.; Fushinobu, S.; Wakagi, T.; Shoun, H.; Matsuzawa, H.; Hashizume, K. Mutational analysis of N-glycosylation recognition sites on the biochemical properties of Aspergillus kawachii alpha-L-arabinofuranosidase 54 (2006), Biochim. Biophys. Acta, 1760, 1458-1464.
[Miyanaga 2006b] Miyanaga, A.; Koseki, T.; Matsuzawa, H.; Wakagi, T.; Shoun, H.; Fushinobu, S. Crystal structure of GH54 alpha-L-arabinofuranosidase and unique function of CBM42 attached to it (2006), J. Appl. Glycosci., 53, 143-148.
[Ichinose 2008] Ichinose, H.; Yoshida, M.; Fujimoto, Z.; Kaneko, S. Characterization of a modular enzyme of exo-1,5-alpha-L-arabinofuranosidase and arabinan binding module from Streptomyces avermitilis NBRC14893 (2008), Appl. Microbiol. Biotechnol., 80, 399-408.
[Fujimoto 2010] Fujimoto, Z.; Ichinose, H.; Maehara, T.; Honda, M.; Kitaoka, M.; Kaneko, S. Crystal structure of an exo-1,5-alpha-L-arabinofuranosidase from Streptomyces avermitilis provides insights into the mechanism of substrate discrimination between exo- and endo-type enzymes in glycoside hydrolase family 43 (2010), J. Biol. Chem., 285, 34134-34143.
[Kurakake 2014] Kurakake, M.; Kanbara, Y.; Murakami, Y. Characteristics of alpha-L-arabinofuranosidase from Streptomyces sp I10-1 for production of L-arabinose from corn hull arabinoxylan (2014), Appl. Biochem. Biotechnol., 172, 2650-2660.